Organism: Geobacter sulfurreducens (strain ATCC 51573 / DSM 12127 / PCA)

Sub-pathway: D-glyceraldehyde 3-phosphate and beta-D-fructose 6-phosphate from D-ribose 5-phosphate and D-xylulose 5-phosphate (non-oxidative stage)
Step 2 of 3: Transaldolase, gene tal (GSU2977), UniProt Q748M4, EC 2.2.1.2
  D-sedoheptulose 7-phosphate + D-glyceraldehyde 3-phosphate = D-erythrose 4-phosphate + beta-D-fructose 6-phosphate [RHEA:17053]
  Location: Cytoplasm
  Evidence for the pathway: by sequence model

Pathway: pentose phosphate pathway (carbohydrate degradation) in Geobacter sulfurreducens (strain ATCC 51573 / DSM 12127 / PCA).
